# Glycine receptor subunit alpha-2 (gene GLRA2, UniProt P23416, HMDBP08217)

Organism: Homo sapiens
Location: Cell membrane; Multi-pass membrane protein; Multi-pass membrane protein; Cell junction; synapse; postsynaptic cell membrane
General function: Involved in ion transport
Specific function: The glycine receptor is a neurotransmitter-gated ion channel. Binding of glycine to its receptor increases the chloride conductance and thus produces hyperpolarization (inhibition of neuronal firing)
Domains: Neur_chan_LBD (PF02931), Neur_chan_memb (PF02932)

## Associated metabolites
Chloride ion; Glycine (PMID 16847326, 17012403, 17550639); Ethanol (PMID 17139284, 17016423, 9452448, 20713066); Lindane (PMID 12614680, 20600211)

## Gene Ontology
Component: cell part; membrane; membrane part; postsynaptic membrane; intrinsic to membrane; integral to membrane; integral to plasma membrane
Function: glycine binding; binding; transmitter-gated ion channel activity; extracellular-glycine-gated chloride channel activity; inhibitory extracellular ligand-gated ion channel activity; extracellular ligand-gated ion channel activity; ligand-gated ion channel activity; ion channel activity; ion transmembrane transporter activity; substrate-specific transmembrane transporter activity; transmembrane transporter activity; transporter activity; amino acid binding; carboxylic acid binding
Process: inorganic anion transport; anion transport; ion transport; transport; chloride transport; establishment of localization

## References
PMID 14702039, PMID 15489334, PMID 2155780, PMID 9674912, PMID 15302677, PMID 8973915